One subsystem of iYO844, a genome-scale metabolic model of Bacillus subtilis subsp. subtilis str. 168: 83 reactions and 76 genes.

1. 4-amino-4-deoxychorismate synthase, EC 2.6.1.85
   Chorismate + L-Glutamine → 4-amino-4-deoxychorismate + L-Glutamate  (cytosol)
   Genes: pabB [BSU00740] and pabA [BSU00750]
   Rhea 11672, 11675; KEGG R01716; MetaNetX MNXR95440

2. 4-aminobenzoate synthase, EC 4.1.3.38
   4-amino-4-deoxychorismate → 4-Aminobenzoate + H+ + Pyruvate  (cytosol)
   Genes: pabC [BSU00760]
   Rhea 16201, 16203; KEGG R05553; MetaNetX MNXR95436

3. Dihydropteroate synthase, EC 2.5.1.15
   2 Amino 4 hydroxy 6 hydroxymethyl 7 8 dihydropteridine diphosphate + 4-Aminobenzoate → Dihydropteroate + Diphosphate  (cytosol)
   Genes: folP [BSU00770]
   MetaNetX MNXR143108

4. Dihydrofolate synthase, EC 6.3.2.12, 6.3.2.17
   ATP + Dihydropteroate + L-Glutamate → ADP + 7,8-Dihydrofolate + H+ + Phosphate  (cytosol)
   Genes: folC [BSU28080]
   Rhea 23585, 23587; KEGG R02237; MetaNetX MNXR140043

5. Folate reductase, EC 1.5.1.3
   Folate + NADPH ⇌ 7,8-Dihydrofolate + NADP+  (cytosol)
   Genes: dfrA [BSU21810]
   Rhea 31104, 31103; KEGG R02236; MetaNetX MNXR97400

6. Dihydrofolate reductase, EC 1.5.1.3
   7,8-Dihydrofolate + H+ + NADPH ⇌ NADP+ + 5,6,7,8-Tetrahydrofolate  (cytosol)
   Genes: dfrA [BSU21810]
   Rhea 15010, 15009; KEGG R00939; MetaNetX MNXR97401

7. Lumped reaction for synthesis of pime
   2 H2O + H+ + Oxaloacetate + Pyruvate → 3 O2 + Pimelate  (cytosol)
   MetaNetX MNXR105223

8. 6-carboxyhexanoate-CoA ligase, EC 6.2.1.14
   ATP + CoA + Pimelate → AMP + Pimeloyl-CoA + Diphosphate  (cytosol)
   Genes: bioW [BSU30240]
   Rhea 14784, 14782; KEGG R03209; MetaNetX MNXR96667

9. 8-amino-7-oxononanoate synthase, EC 2.3.1.47
   L-Alanine + H+ + Pimeloyl-CoA → 8-Amino-7-oxononanoate + CO2 + CoA  (cytosol)
   Genes: bioFC [BSU30220]
   Rhea 20713, 20715; KEGG R03210; MetaNetX MNXR95854

10. Adenosylmethionine-8-amino-7-oxononanoate transaminase, EC 2.6.1.62
   8-Amino-7-oxononanoate + S-Adenosyl-L-methionine ⇌ S-Adenosyl-4-methylthio-2-oxobutanoate + 7,8-Diaminononanoate  (cytosol)
   Genes: bioK [BSU30230]
   Rhea 16863, 16861; KEGG R03231; MetaNetX MNXR95806

11. Dethiobiotin synthase, EC 6.3.3.3
   ATP + CO2 + 7,8-Diaminononanoate → ADP + Dethiobiotin + 3 H+ + Phosphate  (cytosol)
   Genes: bioD [BSU30210]
   Rhea 15807, 15808; KEGG R03182; MetaNetX MNXR97180

12. Biotin synthase, EC 2.8.1.6
   Dethiobiotin + 2 Sulfur → Biotin + Hydrogen sulfide + H+  (cytosol)
   Genes: bioB [BSU30200]
   MetaNetX MNXR138148

13. 4 amino 5 hydroxymethyl 2 methylpyrimidine synthetase
   5-amino-1-(5-phospho-D-ribosyl)imidazole + H2O → 4-Amino-5-hydroxymethyl-2-methylpyrimidine + Glycolaldehyde + 0.5 O2 + Phosphate  (cytosol)
   Genes: thiC [BSU08790]
   MetaNetX MNXR95633

14. Hydroxymethylpyrimidine kinase (ATP), EC 2.7.1.49
   4-Amino-5-hydroxymethyl-2-methylpyrimidine + ATP → 4-Amino-2-methyl-5-phosphomethylpyrimidine + ADP + H+  (cytosol)
   Genes: thiD [BSU11710] or pdxK [BSU38020]
   MetaNetX MNXR143164

15. Phosphomethylpyrimidine kinase, EC 2.7.4.7
   4-Amino-2-methyl-5-phosphomethylpyrimidine + ATP → 2-Methyl-4-amino-5-hydroxymethylpyrimidine diphosphate + ADP  (cytosol)
   Genes: pdxK [BSU38020] or thiD [BSU11710]
   MetaNetX MNXR143305

16. Thiamine-phosphate diphosphorylase, EC 2.5.1.3
   2-Methyl-4-amino-5-hydroxymethylpyrimidine diphosphate + 4-Methyl-5-(2-phosphoethyl)-thiazole + H+ → Diphosphate + Thiamin monophosphate  (cytosol)
   Genes: thiE [BSU38290]
   Rhea 22328, 22329; KEGG R03223; MetaNetX MNXR104908

17. Thiamine-phosphate kinase, EC 2.7.4.16
   ATP + Thiamin monophosphate → ADP + Thiamine diphosphate  (cytosol)
   Genes: thiL [BSU05900]
   Rhea 15913, 15916; KEGG R00617; MetaNetX MNXR104907

18. Aspartate 1-decarboxylase, EC 4.1.1.15, 4.1.1.11
   L-Aspartate + H+ → Beta-Alanine + CO2  (cytosol)
   Genes: panD [BSU22410]
   Rhea 19500, 19499; KEGG R00489; MetaNetX MNXR96077

19. Pantothenate synthase, EC 6.3.2.1
   Beta-Alanine + ATP + (R)-Pantoate → AMP + H+ + (R)-Pantothenate + Diphosphate  (cytosol)
   Genes: panC [BSU22420]
   Rhea 10914, 10913; KEGG R02473; MetaNetX MNXR102345

20. Pantothenate kinase, EC 2.7.1.33
   ATP + (R)-Pantothenate → D-4'-Phosphopantothenate + ADP + H+  (cytosol)
   Genes: coaA [BSU23760]
   Rhea 16376, 16375; KEGG R03018; MetaNetX MNXR103050

21. Phosphopantothenate-cysteine ligase, EC 6.3.2.5
   D-4'-Phosphopantothenate + CTP + L-Cysteine → N-((R)-4-Phosphopantothenoyl)-L-cysteine + CDP + H+ + Phosphate  (cytosol)
   Genes: coaBC [BSU15700]
   MetaNetX MNXR103118

22. Phosphopantothenoylcysteine decarboxylase, EC 4.1.1.36
   N-((R)-4-Phosphopantothenoyl)-L-cysteine + H+ → CO2 + Pantetheine 4'-phosphate  (cytosol)
   Genes: coaBC [BSU15700]
   Rhea 16793, 16796; KEGG R03269; MetaNetX MNXR103098

23. ATP:pantetheine 4'-phosphotransferase, EC 2.7.1.34, 2.7.1.33
   ATP + Pantetheine ⇌ ADP + H+ + Pantetheine 4'-phosphate  (cytosol)
   Genes: coaA [BSU23760]
   Rhea 22474, 22473; KEGG R02971; MetaNetX MNXR95885

24. Pantetheine-phosphate adenylyltransferase, EC 2.7.7.3
   ATP + H+ + Pantetheine 4'-phosphate ⇌ Dephospho-CoA + Diphosphate  (cytosol)
   Genes: coaD [BSU15020]
   Rhea 19803, 19802; KEGG R03035; MetaNetX MNXR95892

25. Dephospho-CoA kinase, EC 2.7.1.24
   ATP + Dephospho-CoA → ADP + CoA + H+  (cytosol)
   Genes: coaE [BSU29060]
   Rhea 18248, 18245; KEGG R00130; MetaNetX MNXR97762

26. L-aspartate oxidase, EC 1.4.3.16
   L-Aspartate + O2 → Hydrogen peroxide + H+ + Iminoaspartate  (cytosol)
   Genes: nadB [BSU27870]
   Rhea 25879, 25878; KEGG R00481; MetaNetX MNXR96094

27. Quinolinate synthase, EC 2.5.1.72
   Dihydroxyacetone phosphate + Iminoaspartate → 2 H2O + Phosphate + Quinolinate  (cytosol)
   Genes: nadA [BSU27850]
   Rhea 25889, 25891; KEGG R04292; MetaNetX MNXR103400

28. Nicotinate-nucleotide diphosphorylase (carboxylating), EC 2.4.2.19
   2 H+ + 5-Phospho-alpha-D-ribose 1-diphosphate + Quinolinate → CO2 + Nicotinate D-ribonucleotide + Diphosphate  (cytosol)
   Genes: nadC [BSU27860]
   Rhea 12735, 12733; KEGG R03348; MetaNetX MNXR101980

29. NAPRTase (rev), EC 2.4.2.11
   H+ + Nicotinate + 5-Phospho-alpha-D-ribose 1-diphosphate ⇌ Nicotinate D-ribonucleotide + Diphosphate  (cytosol)
   Genes: pncB [BSU31750]
   Rhea 13394, 13393; MetaNetX MNXR101910

30. Nicotinate-nucleotide adenylyltransferase, EC 2.7.7.18, 2.7.7.1
   ATP + H+ + Nicotinate D-ribonucleotide ⇌ Deamino-NAD+ + Diphosphate  (cytosol)
   Genes: nadD [BSU25640]
   Rhea 22863, 22861; KEGG R03005; MetaNetX MNXR101978

31. NAD synthase (nh3), EC 6.3.5.1, 6.3.1.5
   ATP + Deamino-NAD+ + Ammonium → AMP + H+ + NAD+ + Diphosphate  (cytosol)
   Genes: nadE [BSU03130]
   Rhea 21188, 21190; KEGG R00189; MetaNetX MNXR101897

32. L-aspartate oxidase, EC 1.4.3.2, 1.4.3.16
   L-Aspartate + H2O + O2 → Hydrogen peroxide + Ammonium + Oxaloacetate  (cytosol)
   Genes: nadB [BSU27870]
   Rhea 19027, 19028; KEGG R00357; MetaNetX MNXR96088

33. 3,4-Dihydroxy-2-butanone-4-phosphate synthase, EC 4.1.99.12
   D-Ribulose 5-phosphate → 3,4-dihydroxy-2-butanone 4-phosphate + Formate + H+  (cytosol)
   Genes: ribBA [BSU23260]
   KEGG R07281; MetaNetX MNXR97178

34. Riboflavin synthase, EC 2.5.1.9, 2.5.1.78
   4-(1-D-Ribitylamino)-5-aminouracil + 3,4-dihydroxy-2-butanone 4-phosphate → 6,7-Dimethyl-8-(1-D-ribityl)lumazine + 2 H2O + Phosphate  (cytosol)
   Genes: ribE [BSU23270] and ribH [BSU23250]
   KEGG R04457; MetaNetX MNXR97501

35. Riboflavin synthase, EC 2.5.1.9
   2 6,7-Dimethyl-8-(1-D-ribityl)lumazine → 4-(1-D-Ribitylamino)-5-aminouracil + Riboflavin  (cytosol)
   Genes: ribE [BSU23270] and ribH [BSU23250]
   Rhea 20773, 20774; KEGG R00066; MetaNetX MNXR103430

36. Riboflavin kinase, EC 2.7.1.26
   ATP + Riboflavin → ADP + FMN + H+  (cytosol)
   Genes: ribR [BSU29300] or ribC [BSU16670]
   Rhea 14360, 14359; KEGG R00549; MetaNetX MNXR103429

37. FMN adenylyltransferase, EC 2.7.7.2
   ATP + FMN + H+ ⇌ FAD + Diphosphate  (cytosol)
   Genes: ribC [BSU16670]
   Rhea 17239, 17240; KEGG R00161; MetaNetX MNXR95501

38. Dihydroneopterin aldolase
   Dihydroneopterin → 2 Amino 4 hydroxy 6 hydroxymethyl 7 8 dihydropteridine + Glycolaldehyde  (cytosol)
   Genes: folB [BSU00780]
   MetaNetX MNXR138235

39. 2-amino-4-hydroxy-6-hydroxymethyldihydropteridine diphosphokinase
   2 Amino 4 hydroxy 6 hydroxymethyl 7 8 dihydropteridine + ATP → 2 Amino 4 hydroxy 6 hydroxymethyl 7 8 dihydropteridine diphosphate + AMP + H+  (cytosol)
   Genes: folK [BSU00790]
   MetaNetX MNXR138523

40. GTP cyclohydrolase II
   GTP + 3 H2O → 2 5 Diamino 6 hydroxy 4 5 phosphoribosylamino pyrimidine + Formate + 2 H+ + Diphosphate  (cytosol)
   Genes: ribBA [BSU23260]
   MetaNetX MNXR100454

41. Diaminohydroxyphosphoribosylaminopyrimidine deaminase
   2 5 Diamino 6 hydroxy 4 5 phosphoribosylamino pyrimidine + H2O + H+ → 5-Amino-6-(5'-phosphoribosylamino)uracil + Ammonium  (cytosol)
   Genes: ribD [BSU23280]
   MetaNetX MNXR97430

42. 5-amino-6-(5-phosphoribosylamino)uracil reductase, EC 1.1.1.193
   5-Amino-6-(5'-phosphoribosylamino)uracil + H+ + NADPH → 5-Amino-6-(5'-phosphoribitylamino)uracil + NADP+  (cytosol)
   Genes: ribD [BSU23280]
   Rhea 17848, 17846; KEGG R03458; MetaNetX MNXR95898

43. Pyrimidine phosphatase, EC 3.1.3.104, 3.1.3.-
   5-Amino-6-(5'-phosphoribitylamino)uracil + H2O → 4-(1-D-Ribitylamino)-5-aminouracil + Phosphate  (cytosol)
   Rhea 25197, 25200; KEGG R07280; MetaNetX MNXR96145

44. Glutamate-1-semialdehyde aminotransferase, EC 5.4.3.8
   L-Glutamate 1-semialdehyde → 5-Amino-4-oxopentanoate  (cytosol)
   Genes: hemL [BSU28120] or gsaB [BSU08710]
   Rhea 14265, 14267; KEGG R02272; MetaNetX MNXR99850

45. Porphobilinogen synthase, EC 4.2.1.24
   2 5-Amino-4-oxopentanoate → 2 H2O + H+ + Porphobilinogen  (cytosol)
   Genes: hemB [BSU28130]
   Rhea 24064, 24066; KEGG R00036; MetaNetX MNXR103095

46. Hydroxymethylbilane synthase, EC 2.5.1.61, 4.3.1.8
   H2O + 4 Porphobilinogen → Hydroxymethylbilane + 4 Ammonium  (cytosol)
   Genes: hemC [BSU28150]
   Rhea 13187, 13186; KEGG R00084; MetaNetX MNXR100658

47. Uroporphyrinogen-III synthase, EC 4.2.1.75
   Hydroxymethylbilane → H2O + Uroporphyrinogen III  (cytosol)
   Genes: hemD [BSU28140]
   Rhea 18966, 18968; KEGG R03165; MetaNetX MNXR105139

48. Uroporphyrinogen methyltransferase, EC 2.1.1.107
   2 S-Adenosyl-L-methionine + Uroporphyrinogen III → 2 S-Adenosyl-L-homocysteine + 2 H+ + Dihydrosirohydrochlorin  (cytosol)
   Genes: nasF [BSU03280] or sumT [BSU15610]
   Rhea 32462, 32461; KEGG R03194; MetaNetX MNXR105137

49. Sirohydrochlorin dehydrogenase  NAD, EC 1.3.1.76
   NAD+ + Dihydrosirohydrochlorin → H+ + NADH + Sirohydrochlorin  (cytosol)
   Genes: sirC [BSU15630]
   Rhea 15613, 15614; KEGG R03947; MetaNetX MNXR104373

50. Sirohydrochlorin ferrochetalase, EC 4.99.1.4
   Fe2+ + Sirohydrochlorin → 2 H+ + Siroheme C42H36FeN4O16  (cytosol)
   Genes: sirB [BSU15620]
   Rhea 24360, 24361; KEGG R02864; MetaNetX MNXR104375

51. Uroporphyrinogen decarboxylase (uroporphyrinogen III), EC 4.1.1.37
   4 H+ + Uroporphyrinogen III → 4 CO2 + Coproporphyrinogen III  (cytosol)
   Genes: hemE [BSU10120]
   Rhea 19868, 19865; KEGG R03197; MetaNetX MNXR105140

52. Coproporphyrinogen oxidase (O2 required), EC 1.3.3.3
   Coproporphyrinogen III + 2 H+ + O2 → 2 CO2 + 2 H2O + Protoporphyrinogen IX  (cytosol)
   Genes: hemN [BSU25500] or hemZ [BSU09840]
   Rhea 18257, 18258; KEGG R03220; MetaNetX MNXR96880

53. Protoporphyrinogen oxidase (aerobic), EC 1.3.3.4
   1.5 O2 + Protoporphyrinogen IX → 3 H2O + Protoporphyrin  (cytosol)
   Genes: hemY [BSU10140]
   MetaNetX MNXR103128

54. Heme B synthesis reaction, EC 4.99.1.1
   Fe2+ + Protoporphyrin → H+ + Protoheme C34H30FeN4O4  (cytosol)
   Genes: hemH [BSU10130]
   Rhea 22585, 22586; KEGG R00310; MetaNetX MNXR99471

55. Heme C synthase
   2 L-Cysteine + Protoheme C34H30FeN4O4 → 3 H+ + Heme C C40H42FeN6O8S2  (cytosol)
   MetaNetX MNXR100592

56. Heme D synthase
   2 H2O + Protoheme C34H30FeN4O4 → 5 H+ + Heme D C34H30FeN4O6  (cytosol)
   MetaNetX MNXR100593

57. GTP cyclohydrolase I, EC 3.5.4.16
   GTP + H2O → 2-Amino-4-hydroxy-6-(erythro-1,2,3-trihydroxypropyl)dihydropteridine triphosphate + Formate + H+  (cytosol)
   Genes: folEA [BSU22780]
   Rhea 17476, 17473; KEGG R00424; MetaNetX MNXR100453

58. 6-pyruvoyltetrahydropterin synthase, EC 4.2.3.12
   2-Amino-4-hydroxy-6-(erythro-1,2,3-trihydroxypropyl)dihydropteridine triphosphate → 6-Pyruvoyl-5,6,7,8-tetrahydropterin + Inorganic triphosphate  (cytosol)
   Genes: queD [BSU13730]
   Rhea 22050, 22051; KEGG R04286; MetaNetX MNXR141260

59. Trans-hexaprenyltranstransferase, EC 2.5.1.-
   All trans Hexaprenyl diphosphate + Isopentenyl diphosphate → All-trans-Heptaprenyl diphosphate + Diphosphate  (cytosol)
   Genes: hepS [BSU22760] and hepT [BSU22740]
   Rhea 20839, 20837; KEGG R05612; MetaNetX MNXR100621

60. 1 4 dihydroxy 2 naphthoate octaprenyltransferase
   1,4-Dihydroxy-2-naphthoate + All-trans-Heptaprenyl diphosphate + NAD+ → 2 Demethylmenaquinone 7 + CO2 + NADH + Diphosphate  (cytosol)
   Genes: menA [BSU38490]
   MetaNetX MNXR97409

61. S adenosylmethione2 demthylmenaquinone methyltransferase  menaquinone 7
   2 Demethylmenaquinone 7 + S-Adenosyl-L-methionine + NADPH → S-Adenosyl-L-homocysteine + Menaquinol 7 + NADP+  (cytosol)
   Genes: menG [BSU22750]
   MetaNetX MNXR95821

62. Nicotinamide ribonucleotide phosphohydrolase, EC 3.1.3.5, 3.1.3.-
   H2O + NMN ⇌ Phosphate + N Ribosylnicotinamide  (cytosol)
   Rhea 30816, 30818; KEGG R02323; MetaNetX MNXR101970

63. 3-methyl-2-oxobutanoate hydroxymethyltransferase, EC 2.1.2.11
   3-Methyl-2-oxobutanoate + H2O + 5,10-Methylenetetrahydrofolate → 2-Dehydropantoate + 5,6,7,8-Tetrahydrofolate  (cytosol)
   Genes: panB [BSU22430]
   Rhea 11824, 11827; KEGG R01226; MetaNetX MNXR101702

64. 2-dehydropantoate 2-reductase, EC 1.1.1.169
   2-Dehydropantoate + H+ + NADPH → NADP+ + (R)-Pantoate  (cytosol)
   Genes: panE [BSU15110]
   Rhea 16233, 16234; KEGG R02472; MetaNetX MNXR97779

65. Methylenetetrahydrofolate dehydrogenase (NADP), EC 1.5.1.5
   5,10-Methylenetetrahydrofolate + NADP+ ⇌ 5,10-Methenyltetrahydrofolate + NADPH  (cytosol)
   Genes: folD [BSU24310]
   Rhea 22814, 22813; KEGG R01220; MetaNetX MNXR101749

66. Methenyltetrahydrofolate cyclohydrolase, EC 3.5.4.9, 1.5.1.15
   H2O + 5,10-Methenyltetrahydrofolate ⇌ 10-Formyltetrahydrofolate + H+  (cytosol)
   Genes: folD [BSU24310]
   Rhea 23701, 23700; KEGG R01655; MetaNetX MNXR101748

67. Formyltetrahydrofolate deformylase, EC 3.5.1.10
   10-Formyltetrahydrofolate + H2O → Formate + H+ + 5,6,7,8-Tetrahydrofolate  (cytosol)
   Genes: purU [BSU13110]
   Rhea 19833, 19835; KEGG R00944; MetaNetX MNXR99669

68. 5 10 methylenetetrahydrofolatereductase  NADPH, EC 1.5.1.20
   2 H+ + 5,10-Methylenetetrahydrofolate + NADPH → 5-Methyltetrahydrofolate + NADP+  (cytosol)
   Genes: samT [BSU11010]
   Rhea 19817, 19818; KEGG R01224; MetaNetX MNXR101752

69. 2 oxoglutarate decarboxylase, EC 4.1.1.71
   2-Oxoglutarate + H+ → CO2 + Succinic semialdehyde  (cytosol)
   Genes: menD [BSU30820]
   Rhea 10527, 10524; KEGG R00272; MetaNetX MNXR102243

70. Nicotinamide-nucleotide adenylyltransferase, EC 2.7.7.18, 2.7.7.1
   ATP + H+ + NMN ⇌ NAD+ + Diphosphate  (cytosol)
   Genes: nadD [BSU25640]
   Rhea 21361, 21362; KEGG R00137; MetaNetX MNXR95841

71. Nicotinamidase, EC 3.5.1.19
   H2O + Nicotinamide → Nicotinate + Ammonium  (cytosol)
   Genes: pncA [BSU31760]
   Rhea 14545, 14547; KEGG R01268; MetaNetX MNXR101977

72. Hydrolase Class   RXN R02973, EC 3.5.1.92
   H2O + Pantetheine → Cysteamine + (R)-Pantothenate  (cytosol)
   Genes: amhX [BSU03010]
   Rhea 13448, 13447; KEGG R02973; MetaNetX MNXR103049

73. Pyridoxal 5  phsophate synthase
   Glyceraldehyde 3-phosphate + L-Glutamine + Alpha-D-Ribose 5-phosphate → Pyridoxal 5'-phosphate + Unknown 2  (cytosol)
   Genes: pdxS [BSU00110] and pdxT [BSU00120]
   MetaNetX MNXR103382

74. Thiaminase, EC 3.5.99.2
   H2O + Thiamin → 4-Amino-5-hydroxymethyl-2-methylpyrimidine + 4-Methyl-5-(2-hydroxyethyl)-thiazole + H+  (cytosol)
   Genes: tenA [BSU11650]
   MetaNetX MNXR138876

75. Hydroxyethylthiazole kinase, EC 2.7.1.50
   4-Methyl-5-(2-hydroxyethyl)-thiazole + ATP → 4-Methyl-5-(2-phosphoethyl)-thiazole + ADP + H+  (cytosol)
   Genes: thiM [BSU38300]
   Rhea 24213, 24215; KEGG R04448; MetaNetX MNXR100611

76. Isochorismate synthase, EC 5.4.4.2
   Chorismate ⇌ Isochorismate  (cytosol)
   Genes: menF [BSU30830] or dhbC [BSU31990]
   Rhea 18986, 18985; KEGG R01717; MetaNetX MNXR100784

77. 2 succinyl 6 hydroxy 2 4 cyclohexadiene 1 carboxylate synthase, EC 4.1.1.71, 4.2.99.20, 2.5.1.64, 2.2.1.9, 4.1.3.-
   2-Oxoglutarate + H+ + Isochorismate → 2-Succinyl-6-hydroxy-2,4-cyclohexadiene-1-carboxylate + CO2 + Pyruvate  (cytosol)
   Genes: menD [BSU30820]
   MetaNetX MNXR134758

78. O-succinylbenzoate-CoA synthase, EC 4.2.1.113
   2-Succinyl-6-hydroxy-2,4-cyclohexadiene-1-carboxylate → H2O + O-Succinylbenzoate  (cytosol)
   Genes: menC [BSU30780]
   Rhea 10196, 10199; KEGG R04031; MetaNetX MNXR108605

79. O-succinylbenzoate-CoA ligase, EC 6.2.1.26
   ATP + CoA + O-Succinylbenzoate → AMP + Diphosphate + O-Succinylbenzoyl-CoA  (cytosol)
   Genes: menE [BSU30790]
   Rhea 17012, 17011; KEGG R04030; MetaNetX MNXR104612

80. Naphthoate synthase, EC 4.1.3.36
   O-Succinylbenzoyl-CoA → CoA + 1,4-Dihydroxy-2-naphthoate  (cytosol)
   Genes: menB [BSU30800]
   Rhea 15526, 15528; KEGG R04150; MetaNetX MNXR102012

81. Isochorismatase, EC 3.3.2.1
   H2O + Isochorismate → 2,3-Dihydro-2,3-dihydroxybenzoate + Pyruvate  (cytosol)
   Genes: dhbB [BSU31970]
   Rhea 11112, 11115; KEGG R03037; MetaNetX MNXR100785

82. 2,3-dihydro-2,3-dihydroxybenzoate dehydrogenase, EC 1.3.1.28
   2,3-Dihydro-2,3-dihydroxybenzoate + NAD+ ⇌ 2,3-Dihydroxybenzoate + H+ + NADH  (cytosol)
   Genes: dhbA [BSU32000]
   Rhea 23826, 23827; KEGG R01505; MetaNetX MNXR97368

83. 2,3-dihydroxybenzoate adenylate synthase, EC 2.7.7.58
   2,3-Dihydroxybenzoate + ATP + H+ → (2,3-Dihydroxybenzoyl)adenylate + Diphosphate  (cytosol)
   Genes: dhbE [BSU31980]
   Rhea 20231, 20229; KEGG R01504; MetaNetX MNXR97369

Subsystem: Coenzymes and prosthetic groups